Organism: Mus musculus
Source: PhosphoSitePlus regulatory sites

Modified sites with a known effect (5):
- S320 phosphorylation: SCDLLDLsPIVPVPT | function: molecular association, regulation | protein binding: TOLLIP (induced) | note: peripheral localization, ECM degradation and invasion | PMID 26899482
- Y392 phosphorylation: NLASSHTyDNFHSNS | function: molecular association, regulation | process: cell growth, altered | protein binding: GRB2 (induced) | note: mutation of this site promotes hyperproliferative phenotype | PMID 11711534; 17046829
- Y440 phosphorylation: GDLQPPNyYEVMEFD | function: molecular association, regulation | process: cell growth, altered | protein binding: PIK3R1 (induced) | note: mutation of this site promotes hyperproliferative phenotype | PMID 11711534; 17046829
- Y441 phosphorylation: DLQPPNYyEVMEFDP | function: molecular association, regulation | process: cell growth, altered | protein binding: PIK3R1 (induced) | note: mutation of this site promotes hyperproliferative phenotype | PMID 11711534; 17046829
- Y457 phosphorylation: APTTEAVyEEIDGYH | function: molecular association, regulation | process: cell growth, altered | protein binding: Fyn (induced) | note: mutation of this site promotes hyperproliferative phenotype | PMID 11711534; 17046829

Protein: Tom1l1 (target of myb1-like 1 (chicken))
Protein type: Adaptor/scaffold
UniProt: Q923U0
